Target: BYSL
Organism: Homo sapiens
Identifier: Q13895
Protein name: Bystin

Regulation collected from pathway and interaction resources:
- MAP3K14 (Mitogen-activated protein kinase kinase kinase 14) acts on BYSL [PhosphoPoint, SPIKE; PMID 14743216, 17145710]
- AR (Androgen receptor) regulates transcription of BYSL [HTRIdb; PMID 20610535]
- Binding partners, no direction known: BEND7 [HuRI, InnateDB, IntAct; PMID 25416956, 32296183]; CCDC102B [HuRI, InnateDB, IntAct; PMID 25416956, 32296183]; CEP70 [HuRI, InnateDB, IntAct; PMID 25416956, 32296183]; COIL [HPRD, HuRI, InnateDB, IntAct, SPIKE; PMID 16713569, 25416956, 27107012, 32296183]; DDX17 [HuRI, InnateDB, IntAct; PMID 25416956, 32296183]; EMD [HuRI, InnateDB, IntAct; PMID 25416956, 32296183]; FXR2 [HuRI, IntAct; PMID 25416956, 32296183]; GMCL1 [HuRI, InnateDB, IntAct; PMID 25416956, 27107012, 32296183]; GOLGA2 [InnateDB, IntAct; PMID 25416956, 32296183]; HMBOX1 [HuRI, InnateDB, IntAct; PMID 25416956, 32296183]; IKZF1 [HuRI, InnateDB; PMID 25416956]; KIFC3 [HuRI, IntAct; PMID 30886144, 32296183]; KRT40 [HuRI, InnateDB, IntAct; PMID 25416956, 32296183]; KRT8 [HPRD, SPIKE; PMID 9560222, 16713569]; L3MBTL3 [HuRI, InnateDB; PMID 25416956]; LDOC1 [HuRI, IntAct; PMID 31515488, 32296183]; LONRF1 [InnateDB, IntAct; PMID 25416956, 32296183]; LTV1 [HINT, HuRI, InnateDB, IntAct; PMID 29875412, 33961781, 35271311, 36321656, 25416956, 32296183]; LZTS2 [HuRI, InnateDB, IntAct; PMID 25416956, 32296183]; MID1 [InnateDB, IntAct; PMID 25416956, 31515488]; MID2 [HuRI, InnateDB, IntAct; PMID 25416956, 32296183]; MIPOL1 [InnateDB, IntAct; PMID 25416956, 32296183]; MRFAP1L1 [HuRI, InnateDB, IntAct; PMID 25416956, 21516116, 27107012, 32296183]; MTUS2 [HuRI, InnateDB; PMID 25416956]; NECAB2 [HuRI, InnateDB, IntAct; PMID 25416956, 32296183]; PDE4DIP [HuRI, InnateDB; PMID 25416956]; PHC2 [InnateDB, IntAct; PMID 25416956, 21516116]; PNMA2 [HuRI, InnateDB, IntAct; PMID 25416956, 31515488, 32296183]; RACK1 [HINT, HuRI, IntAct; PMID 35271311, 32296183]; SMN1 [HuRI, InnateDB, IntAct; PMID 25416956, 32296183]
- Binding partners, no direction known: STX11 [HuRI, InnateDB, IntAct; PMID 25416956, 32296183]; TEKT1 [InnateDB, IntAct; PMID 25416956, 30886144]; THAP1 [HuRI, InnateDB, IntAct; PMID 25416956, 32296183]; TLE5 [HuRI, InnateDB, IntAct; PMID 25416956, 27107012, 32296183]; TNIP1 [HuRI, InnateDB, IntAct; PMID 25416956, 32296183]; TRAF4 [HuRI, InnateDB, IntAct; PMID 25416956, 21516116, 32296183]; TRIM27 [HuRI, InnateDB, IntAct; PMID 25416956, 32296183]; TRIM37 [HPRD, HuRI, InnateDB, IntAct, SPIKE; PMID 16189514, 25416956, 32296183, 16713569]; TRIM54 [HuRI, InnateDB, IntAct; PMID 25416956, 32296183]; TRIP6 [InnateDB, IntAct; PMID 25416956, 21516116]; TRO [HPRD, SPIKE; PMID 9560222, 16713569]; TROAP [HPRD, IntAct, Lit-BM-17, SPIKE; PMID 9560222, 16713569]; VPS37B [HuRI, InnateDB, IntAct; PMID 25416956, 32296183]; ZBTB14 [HuRI, IntAct; PMID 25416956, 32296183]; ZBTB8A [HuRI, InnateDB, IntAct; PMID 25416956, 32296183]

Intercellular roles and location: intracellular